# CopR regulon

Organism: Streptococcus gallolyticus UCN34
Source: RegPrecise 3
Regulator type: Transcription factor
Regulation mode: repressor
Size: 3 genes in 1 operons
Method: comparative genomics reconstruction; positions are relative to the first gene's start codon

Regulated operons:
Operon copR-copA-copZ
  Sites: TCGTTGACAAATGTAAACGA at -75 (score 5.6); AAATCTACAAATGTAAATCA at -43 (score 5.7)
  copR (GALLO_0378): Copper transport transcriptional regulator CopR, CopY family
  copA (GALLO_0379): Copper-translocating P-type ATPase (EC 3.6.3.4)
  copZ (GALLO_0380): Copper chaperone

Biological process: Copper homeostasis
Effector: Copper ion, (Cu2+)
Regulator family: CopY
Regulator locus tag: GALLO_0378
Regulog: CopR - Streptococcaceae
